Set: PYE_CONFIRMED_AND_UNCONFIRMED
Species: Arabidopsis thaliana
Database: PlantGSEA
Description: Confirmed and Unconfirmed target genes of transcription factor: PYE
Collection: other

Genes (68):
AT2G14850 TMAC2 FRO3 AT2G46060 AT3G47660 AP2 ZIF1 DEL2 NRPE5 TPI MGP AT3G57070 DIP2 AT3G48140 G3Pp1 AT2G24550 AGL44 PRA1.F4 UTR2 SIR AT2G15440 AT2G33710 AT3G13700 AT3G57060 AT1G68580
PEX11B AT2G33720 AT5G03140 AT5G45310 AT1G74770 AT4G00590 AT1G56220 ERF4 AT3G15200 LHT2 GMII AT1G72460 AT2G30100 AT1G11820 AT1G74780 AT3G47650 MCCA JAZ6 AT4G01730 SIG4 POL MIR168b AT1G23030 AT5G03230 AT2G24545
AT4G00585 AT2G24560 AT2G15450 EDA25 AT5G45430 NET1D GLX1 AT1G74790 TWD1 NAS4 AT5G45410 AT2G46930 AT2G30090 AT3G47630 AT1G24420 AT3G55430 AT3G21650 PRR5
